# FET5-FTH1 high affinity iron exporter complex
Organism: Saccharomyces cerevisiae S288C
Complex Portal accession: CPX-869

High-affinity vacuolar exporter complex which transports ferrous iron ions (Fe(II), Fe2+) from the vacuole, the main storage component of intracellular free iron, into the cytoplasm in a low iron environment. The complex forms in the endoplasmic reticulum and then traffics to the vacuolar membrane. Plays a role in the switch from fermentative metabolism to respiratory metabolism.

Properties: The C-termini of both subunits are orientated towards the cytosol.

Gene Ontology: high-affinity iron exporter complex (GO:0061841); ferroxidase activity (GO:0004322); ferrous iron binding (GO:0008198); high-affinity ferrous iron uptake transmembrane transporter activity (GO:0061840); fungal-type vacuole membrane (GO:0000329); iron ion transmembrane transport (GO:0034755); cellular iron ion homeostasis (GO:0006879)

Components:
- copper cation (CHEBI:23378), 4 copies
- FTH1 (Iron transporter FTH1, UniProt P38310)
- FET5 (Iron transport multicopper oxidase FET5, UniProt P43561), 1 copy

Ligands: Fe(III) (CHEBI:29034)
EC: 1.-.-.-
Evidence: physical interaction evidence used in manual assertion (ECO:0000353); intact:EBI-995090
References: PMID 9413439, PMID 10608875